tannase
EC 3.1.1.20
Class: Hydrolases > Acting on ester bonds > Carboxylic-ester hydrolases
Systematic name: tannin acylhydrolase
Also called: tannase S; tannin acetylhydrolase

Reaction:
  digallate + H2O = 2 gallate

Reactions in KEGG:
  Digallate + H2O <=> 2 Gallate (R00053)

Substrates:
  digallate; H2O

Products:
  gallate

Comment:
  Also hydrolyses ester links in other tannins.

Orthologs:
  tannase (K10759)

History:
  EC 3.1.1.20 created 1961

References:
  Dyckerhoff H and Armbruster R. Zur Kenntnis der Tannase. Hoppe-Seyler's Z Physiol Chem 219:38-56 (1933)
